Representative metabolic maps of bacterial groups in the bioreactor
Increased replication of dissimilatory nitrate-reducing bacteria leads to decreased anammox bioreactor performance. Ray Keren, et al. Microbiome. 2020;8:7. PMC6982389, F5

Representative metabolic maps of bacterial groups in the bioreactor. To prevent redundancy, the metabolism is presented in a nested approach with each panel showing only paths unique to the relevant metabolic group. Two exceptions are Group β (all detected paths are shown), and Group δ. The latter is not presented here since it shares all paths with Group ɣ and only differs by auxotrophies. (A) Metabolic map of paths that are common to all bacteria in the bioreactor (except Microgenomates and Brocadia sp.). The vast majority of bacteria in the bioreactor are heterotrophs, capable of carbohydrate-based metabolism (glycolysis, pentose phosphate pathway), and amino acid-based metabolism. Some bacteria can respire oxygen and can also ferment (acetate/alanine). (B) Paths unique to Group ɑ. These bacteria have genes for hydrogen oxidation, supporting anaerobic growth, as well as genes for oxidative phosphorylation with cytochrome BD complex. These bacteria have a cassette of extracellular proteases and decarboxylases, paired with a wide array of transporters. They are also potentially capable of synthesizing long chain isoprenoids. (C) Paths found in Gram (–) bacteria (Groups ɣ, δ, and ε). Most paths are related to fatty acid and lipid synthesis. Several important precursors (chorismate and IMP) can potentially be synthesized by these bacteria. Motility is also a common feature in these bacteria (via a flagellar motor). (D) Unique paths of Group ε (Proteobacteria). This group has the potential to synthesize multiple vitamins and cofactors (biotin, pyridoxal, glutathione, etc.), as well as several amino acids (tyrosine, phenylalanine, proline). Another unique feature is the multiple secretion systems present in the bacteria. (E) Metabolic profile of CPR bacteria (Microgenomates). These bacteria are obligate anaerobes that ferment pyruvate. They can only utilize carbohydrates as their carbon source. Some of the bacteria in this group might also be able to synthesize long chain isoprenoids, in the same path as Group ɑ
